One subsystem of iAM_Pv461, a genome-scale metabolic model of Plasmodium vivax Sal-1: 1 reaction and 5 genes.
The model file names no subsystems; reactions are grouped by the subsystem or pathway that their identifiers have in BiGG, VMH, KEGG or MetaCyc, so a group may be only a fragment of its pathway.

- ATP + CoA + Decanoate (n-C10:0) → AMP + Decanoyl-CoA (n-C10:0CoA) + Diphosphate in the cytosol. Butyrate Coenzyme A Ligase, encoded by PVX_002785 or PVX_079990 or PVX_114100 or PVX_100890 or PVX_113465.

Genes: PVX_002785, PVX_079990, PVX_114100, PVX_100890, PVX_113465

Subsystem: Fatty acid synthesis